Organism: Shigella flexneri

Sub-pathway: GMP from guanine
Step 1 of 1: Xanthine-guanine phosphoribosyltransferase, gene gpt (SF0286), UniProt P0A9M7, EC 2.4.2.-, 2.4.2.22
  guanine + 5-phospho-alpha-D-ribose 1-diphosphate => GMP + diphosphate [RHEA:25424]
  xanthine + 5-phospho-alpha-D-ribose 1-diphosphate => XMP + diphosphate [RHEA:10800]
  hypoxanthine + 5-phospho-alpha-D-ribose 1-diphosphate => IMP + diphosphate [RHEA:17973]
  Cofactors: Mg(2+)
  Location: Cell inner membrane; Peripheral membrane protein
  Evidence for the pathway: by sequence model

Pathway: GMP biosynthesis via salvage pathway (purine metabolism) in Shigella flexneri.
